FAM120B (Homo sapiens): relations recorded in Comparative Toxicogenomics Database
This database curates links between chemicals and genes. Its gene-to-gene pairs are inferred by rule, often only because both genes are linked to the same chemical, so the cited papers may not show a direct effect.

FAM120B has its expression controlled by INS [PMID 28628672].
FAM120B has its state changed by OGA.
FAM120B is affected by 2-methylcholine [PMID 21179406]; 3-isobutyl-1-methyl-7H-xanthine [PMID 28628672]; 4,4'-sulfonyldiphenol [PMID 28628672]; 5-aza-2'-deoxycytidine [PMID 23300844]; Lactic Acid [PMID 30851411]; aflatoxin B1 [PMID 27153756]; benzo[a]pyrene [PMID 27901495]; bisphenol F [PMID 28628672]; cisplatin [PMID 23300844]; curcumin [PMID 17999991]; dexamethasone [PMID 28628672]; enzyme inhibitor [PMID 23301498]; indometacin [PMID 28628672]; methylmercury chloride [PMID 28001369]; paracetamol [PMID 26690555]; ribonucleotide; sodium arsenite [PMID 30528433]; trichostatin A [PMID 24935251]; valproic acid [PMID 23179753, 24935251, 29154799].